GATD1-DT (Homo sapiens): relations recorded in Comparative Toxicogenomics Database

GATD1-DT is affected by gold molecular entity [PMID 34973136].